LGI3 (leucine-rich repeat LGI family, member 3)
Signalling relations curated in SPIKE. Organism: Homo sapiens.

Upstream: BTRC inhibits (-) LGI3 by proteolytic processing [Wang 2000, PMID 10693759] [Stecca 2010, PMID 20083481]